RPL34B (SGD:S000001314)
Organism: Saccharomyces cerevisiae S288C
Type: Gene Ontology causal activity model

Annotated activities:
- RPL34B acts in cytoplasmic translation [PMID 11983894]
- RPL34B has structural constituent of ribosome [PMID 11983894]
Other statements:
- RPL34B (part of cytosolic large ribosomal subunit) [PMID 11983894]